Equation: 1D-myo-inositol 1,2,4,5,6-pentakisphosphate + H2O = 1D-myo-inositol 1,2,5,6-tetrakisphosphate + phosphate
Participants:
- 1D-myo-inositol 1,2,4,5,6-pentakisphosphate [1D-myo-inositol 1,2,4,5,6-pentakisphosphate(10−)]: CHEBI:57798; formula C6H7O21P5, charge -10; SMILES O=P([O-])([O-])O[C@@H]1[C@@H](OP(=O)([O-])[O-])[C@H](OP(=O)([O-])[O-])[C@@H](O)[C@@H](OP(=O)([O-])[O-])[C@H]1OP(=O)([O-])[O-]
- H2O [water]: CHEBI:15377; formula H2O, charge 0; SMILES O
- 1D-myo-inositol 1,2,5,6-tetrakisphosphate [1D-myo-inositol 1,2,5,6-tetrakisphosphate(8−)]: CHEBI:195535; formula C6H8O18P4, charge -8; SMILES O=P([O-])([O-])O[C@H]1[C@H](OP(=O)([O-])[O-])[C@@H](OP(=O)([O-])[O-])[C@H](O)[C@@H](O)[C@H]1OP(=O)([O-])[O-]
- phosphate [hydrogenphosphate]: CHEBI:43474; formula HO4P, charge -2; SMILES O=P([O-])([O-])O
Reaction SMILES (left to right): O=P([O-])([O-])O[C@@H]1[C@@H](OP(=O)([O-])[O-])[C@H](OP(=O)([O-])[O-])[C@@H](O)[C@@H](OP(=O)([O-])[O-])[C@H]1OP(=O)([O-])[O-].[H]O[H]>>O=P([O-])([O-])O[C@H]1[C@H](OP(=O)([O-])[O-])[C@@H](OP(=O)([O-])[O-])[C@H](O)[C@@H](O)[C@H]1OP(=O)([O-])[O-].O=P([O-])([O-])O
Status: approved, chemically balanced.

Enzymes curated in Swiss-Prot (20 proteins, 19 organisms):
- Aspergillus fumigatus (strain ATCC MYA-4609 / CBS 101355 / FGSC A1100 / Af293) (Neosartorya fumigata): phyA (O00092; physiological direction left-to-right; experimental; PMID:9925555)
- Aspergillus nidulans (strain FGSC A4 / ATCC 38163 / CBS 112.46 / NRRL 194 / M139) (Emericella nidulans): phyA (O00093; physiological direction left-to-right; experimental; PMID:9925555)
- Aspergillus niger: phyA (P34752; physiological direction left-to-right; experimental; PMID:9925555)
- Aspergillus terreus: phyA (O00085; physiological direction left-to-right; experimental; PMID:9925555); phyA (O00100; physiological direction left-to-right; experimental; PMID:9925555)
- Aspergillus terreus (strain NIH 2624 / FGSC A1156): phyA (Q0CLV1; physiological direction left-to-right; experimental; PMID:9925555)
- Homo sapiens (Human): MINPP1 (Q9UNW1; physiological direction left-to-right; experimental; PMID:36589890)
- Thermothelomyces thermophilus (Myceliophthora thermophila): PHYA (O00107; physiological direction left-to-right; experimental; PMID:9925555)
- Aspergillus awamori (Black koji mold): phyA (P34753; physiological direction left-to-right; by similarity)
- Aspergillus oryzae (strain ATCC 42149 / RIB 40) (Yellow koji mold): phyA (Q9C1T1; physiological direction left-to-right; by similarity)
- Candida albicans (strain SC5314 / ATCC MYA-2876) (Yeast): PHO112 (A0A1D8PS71; physiological direction left-to-right; by similarity)
- Dictyostelium discoideum (Social amoeba): mipp1 (Q54ND5; physiological direction left-to-right; by similarity)
- Drosophila melanogaster (Fruit fly): Mipp1 (Q9VV72; physiological direction left-to-right; by similarity)
- Gallus gallus (Chicken): MINPP1 (F1NPQ2; physiological direction left-to-right; by similarity)
- Mus musculus (Mouse): Minpp1 (Q9Z2L6; physiological direction left-to-right; by similarity)
- Neurospora crassa (strain ATCC 24698 / 74-OR23-1A / CBS 708.71 / DSM 1257 / FGSC 987): pht-1 (Q7S9V5; physiological direction left-to-right; by similarity)
- Penicillium oxalicum: phyA (Q6YNE9; physiological direction left-to-right; by similarity)
- Pongo abelii (Sumatran orangutan) (Pongo pygmaeus abelii): MINPP1 (Q5R890; physiological direction left-to-right; by similarity)
- Rattus norvegicus (Rat): Minpp1 (O35217; physiological direction left-to-right; by similarity)
- Trichophyton mentagrophytes (strain ATCC MYA-4681 / CBS 112371) (Arthroderma benhamiae): ARB_05933 (D4ANW6; physiological direction left-to-right; by similarity)

Literature: PMID:36589890, PMID:11368581

Enzyme classification: EC 3.1.3.62, multiple inositol-polyphosphate phosphatase
Cross-references: MetaCyc RXN-7243
Rhea entry RHEA:77115.
